Complex: ACTN4-VDR complex
Species: Homo sapiens
Database: CORUM
Description: Interaction between vitamin D receptor (VDR) and ACTN is enhanced by vitamin D3.
Functions: nucleus; positive regulation of DNA-templated transcription; cellular response to vitamin D
Drugs: Using luciferase reporter gene experiments in CV-1 cells, it was shown that vitamin D3 increases formation and the activity of the ACTN4-VDR complex (PMID: 21078666).
Cell line: HEK293 cells
Purification: coimmunoprecipitation; gst pull down
Reference: PMID 21078666

Subunits (2):
- ACTN4 (actinin alpha 4): Alpha-actinin-4
- VDR (vitamin D receptor): Vitamin D3 receptor
